PPP6C
Organism: Homo sapiens
Identifier: O00743
Protein name: Serine/threonine-protein phosphatase 6 catalytic subunit

Regulation collected from pathway and interaction resources:
TGFBR1 (TGF-beta receptor type-1) acts on PPP6C [HPRD, PhosphoPoint; PMID 15761153]
Signalling regulators without a cited paper, each acts on PPP6C: IKBKE [PhosphoPoint]
FOXP3 (Forkhead box protein P3) regulates transcription of PPP6C [HTRIdb; PMID 20554955]
Binding partners, no direction known: ANKRD28 [HINT, IntAct; PMID 18186651, 21187329, 24255178, 28330616, 33961781, 35271311]; IGBP1 [HINT, HPRD, HuRI, InnateDB, IntAct, Lit-BM-17; PMID 18186651, 24255178, 26496610, 28330616, 33961781, 9647778, 32296183, 16085932]; NFKBIE [CancerCellMap, HPRD, NetPath, SPIKE, Wang; PMID 14743216, 17145710]; PPP6R1 [HINT, InnateDB, IntAct; PMID 16769727, 18186651, 21187329, 24255178, 28330616, 33961781, 35271311]; PPP6R2 [HINT, InnateDB, IntAct; PMID 16769727, 18186651, 21187329, 24255178, 28330616, 33961781]; PPP6R3 [HINT, InnateDB, IntAct; PMID 18186651, 21187329, 24255178, 28330616, 33961781, 16769727]; TIPRL [HINT, IntAct; PMID 16085932, 17384681, 24255178]

Intercellular roles and location: intracellular
NetPath pathways: Interleukin-1 (IL-1); Tumor necrosis factor (TNF) alpha